EC 3.2.1.24: alpha-mannosidase (BRENDA) (part 6 of 7)
Reaction: 2-O-alpha-D-mannopyranosyl-D-mannopyranose + H2O = 2 alpha-D-mannopyranose

Protein in Aspergillus flavus: studied in [Augustin 1978]
Substrates and products in Aspergillus flavus: p-nitrophenyl-alpha-D-mannopyranoside + H2O -> p-nitrophenol + alpha-D-mannopyranose [Augustin 1978]
Activators (+) in Aspergillus flavus: NaCl (increasing activity up to 1.6 M) [Augustin 1978]
Inhibitors (-) in Aspergillus flavus: Cu2+ (87% inhibition at 20 mM) [Augustin 1978]; Fe2+ (22% inhibition at 20 mM) [Augustin 1978]; Li+ (88% inhibition at 20 mM) [Augustin 1978]; Mg2+ (61% inhibition at 20 mM) [Augustin 1978]; Zn2+ (25% inhibition at 20 mM) [Augustin 1978]
KM in Aspergillus flavus: 1.4 mM for p-nitrophenyl-alpha-D-mannopyranoside [Augustin 1978]
Specific activity in Aspergillus flavus: 87.7 µmol/min/mg [Augustin 1978]
Localisation in Aspergillus flavus: extracellular [Augustin 1978]
Source tissue in Aspergillus flavus: cell culture [Augustin 1978]
pH optimum in Aspergillus flavus: 4.2-4.5 [Augustin 1978]
Temperature optimum in Aspergillus flavus: 37-40 °C [Augustin 1978]
pH stability in Aspergillus flavus: 6.3-6.8 (most stable within) [Augustin 1978]
Thermal stability in Aspergillus flavus: 50 °C (complete loss of activity after 15 min) [Augustin 1978]
Storage in Aspergillus flavus: -10°C, several weeks [Augustin 1978]
Purification in Aspergillus flavus: partial [Augustin 1978]

Protein in Prunus dulcis: studied in [Popowycz 2001]
Inhibitors (-) in Prunus dulcis: (2R,3R,4S)-2-(aminomethyl)pyrrolidine-3,4-diol (1 mM, 51% inhibition) [Popowycz 2001]; (2R,3R,4S)-2-([[(1R)-1-hydroxyethyl]amino]methyl)pyrrolidine-3,4-diol (1 mM, 39% inhibition) [Popowycz 2001]; (2R,3R,4S)-2-([[(1S)-1-hydroxyethyl]amino]methyl)pyrrolidine-3,4-diol (1 mM, 45% inhibition) [Popowycz 2001]; (2R,3R,4S)-2-hydroxymethyl-pyrrolidine-3,4-diol (1 mM, 37% inhibition) [Popowycz 2001]; (2R,3R,4S)-2-phenylaminomethyl-pyrrolidine-3,4-diol (1 mM, 69% inhibition, competitive) [Popowycz 2001]; (2R,3R,4S)-2-[(1-phenyl-ethylamino)-methyl]-pyrrolidine-3,4-diol (1 mM, 48% inhibition) [Popowycz 2001]; (2R,3R,4S)-2-[(cyclopentylamino)methyl]pyrrolidine-3,4-diol (1 mM, 53% inhibition) [Popowycz 2001]; (2R,3R,4S)-2-[[(1-benzyl-piperidin-4-ylmethyl)-amino]-methyl]-pyrrolidine-3,4-diol (1 mM, 59% inhibition) [Popowycz 2001]; (2R,3R,4S)-2-[[(2H-Imidazol-1-ylmethyl)-amino]-methyl]-pyrrolidine-3,4-diol (1 mM, 59% inhibition) [Popowycz 2001]; (2R,3R,4S)-2-[[(furan-2-ylmethyl)-amino]-methyl]-pyrrolidine-3,4-diol (1 mM, 29% inhibition) [Popowycz 2001]; (2R,3R,4S)-2-[[(thiophen-2-ylmethyl)-amino]-methyl]-pyrrolidine-3,4-diol (1 mM, 68% inhibition, competitive) [Popowycz 2001]; (3S,4R)-pyrrolidine-3,4-diol (1 mM, 40% inhibition) [Popowycz 2001]; 2-(2,2-dihydroxy-ethyl)-pyrrolidine-3,4-diol (1 mM, 56% inhibition) [Popowycz 2001]; no inhibition by (2R,3R,4S)-2-[(2-hydroxy-1-methyl-2,2-diphenyl-ethylamino)-methyl]-pyrrolidine-3,4-diol, (2R,3R,4S)-2-(1,2-dihydroxy-ethyl)-pyrrolidine-3,4-diol, and (2R,3R,4S)-2-[2-(phenylamino)ethyl]pyrrolidine-3,4-diol [Popowycz 2001]
Ki in Prunus dulcis: 0.071 mM for (2R,3R,4S)-2-phenylaminomethyl-pyrrolidine-3,4-diol (35°C) [Popowycz 2001]; 0.098 mM for (2R,3R,4S)-2-[[(thiophen-2-ylmethyl)-amino]-methyl]-pyrrolidine-3,4-diol (35°C) [Popowycz 2001]

Protein in Oryza sativa: studied in [Kishimoto 2001]
Substrates and products in Oryza sativa: Man5GlcNAc2 + 2 H2O -> Man3GlcNAc2 + 2 mannose [Kishimoto 2001]; Man6GlcNAc2 + n H2O -> Man(6-n)GlcNAc2 + n mannose [Kishimoto 2001]; Man7GlcNAc2 + H2O -> Man-GlcNAc2 + mannose [Kishimoto 2001]; Man8GlcNAc2 + H2O -> Man-GlcNAc2 + mannose [Kishimoto 2001]; Man9GlcNAc2 + H2O -> Man8GlcNAc2 + mannose [Kishimoto 2001]; Manalpha1-2Man + H2O -> alpha-mannose [Kishimoto 2001]; Manalpha1-3Man + H2O -> alpha-mannose [Kishimoto 2001]; Manalpha1-6Man + H2O -> alpha-mannose [Kishimoto 2001]; digestion of glycopeptides having high mannose-type sugar chains [Kishimoto 2001]; p-nitrophenyl-alpha-D-mannoside + H2O -> p-nitrophenol + alpha-D-mannose [Kishimoto 2001]
Metals and ions in Oryza sativa: Zn2+ (required) [Kishimoto 2001]
Inhibitors (-) in Oryza sativa: EDTA [Kishimoto 2001]; swainsonine [Kishimoto 2001]
KM in Oryza sativa: 1.04 mM for p-nitrophenyl-alpha-D-mannoside [Kishimoto 2001]
Source tissue in Oryza sativa: seed [Kishimoto 2001]
pH optimum in Oryza sativa: 4.3-4.5 (reaction with p-nitrophenyl-alpha-mannoside) [Kishimoto 2001]

Protein in Capsicum annuum: studied in [Ghosh 2011]
Substrates and products in Capsicum annuum: 4-nitrophenyl-alpha-D-mannoside + H2O -> 4-nitrophenol + alpha-D-mannose [Ghosh 2011]
KM in Capsicum annuum: 1.6 mM for 4-nitrophenyl-alpha-D-mannoside (pH 6.0, 37°C) [Ghosh 2011]
Function in Capsicum annuum: malfunction (alpha-Man RNAi fruits are approximately two times firmer compared with the control and fruit deterioration is delayed by approximately 7 d. It is shown that silencing of alpha-Man enhances fruit shelf life due to the reduced degradation of N-glycoproteins which result in delayed softening) [Ghosh 2011]
Expression in Capsicum annuum: up-regulated (alpha-Man transcripts as well as enzyme activity increase with the ripening and/or softening of capsicum) [Ghosh 2011]
Localisation in Capsicum annuum: cell wall [Ghosh 2011]
Post-translational modification in Capsicum annuum: glycoprotein [Ghosh 2011]
Subunits in Capsicum annuum: oligomer [Ghosh 2011]
Molecular weight in Capsicum annuum: 70000 Da (SDS-PAGE) [Ghosh 2011]; 290000 Da (gel filtration, discrepancy in molecular mass due to glycoproteic nature) [Ghosh 2011]; 500000 Da (non-denaturating PAGE) [Ghosh 2011]
pH optimum in Capsicum annuum: 6 (assay at) [Ghosh 2011]
Temperature optimum in Capsicum annuum: 37 °C (assay at) [Ghosh 2011]; 55 °C (optimal activity) [Ghosh 2011]
Thermal stability in Capsicum annuum: 60 °C (stable for 1 h) [Ghosh 2011]
Purification in Capsicum annuum: purification procedure consists of ammonium sulfate precipitation, anion exchange, ConA lectin affinity and gel filtration chromatography [Ghosh 2011]
Names used in Capsicum annuum: alpha-man [Ghosh 2011]

Protein in Triticum aestivum: studied in [Conti 1987]
Substrates and products in Triticum aestivum: p-nitrophenyl-alpha-D-mannopyranoside + H2O -> p-nitrophenol + alpha-D-mannopyranose [Conti 1987]
Metals and ions in Triticum aestivum: Zn2+ (25% stimulation) [Conti 1987]
Inhibitors (-) in Triticum aestivum: Co2+ (57% inhibition at 1 mM) [Conti 1987]; EDTA (addition of Zn2+ restores inhibitory effect) [Conti 1987]; swainsonine (competitive inhibition) [Conti 1987]
Specific activity in Triticum aestivum: 8.33 µmol/min/mg [Conti 1987]
Source tissue in Triticum aestivum: aleurone layer [Conti 1987]
Post-translational modification in Triticum aestivum: glycoprotein (sugar content, w/w: 20.1% glucose, 3.09% mannose, 1.7% galactose, less than 1%N-acetyl-D-glucosamine, minor component: sialic acid) [Conti 1987]
Molecular weight in Triticum aestivum: 188000-197000 Da (gel filtration, sucrose density gradient centrifugation) [Conti 1987]
pH optimum in Triticum aestivum: 4.6-4.8 [Conti 1987]
pH range in Triticum aestivum: 5.6 (half maximal activity) [Conti 1987]
Temperature optimum in Triticum aestivum: 48 °C [Conti 1987]
Thermal stability in Triticum aestivum: 35 °C (half maximal activity) [Conti 1987]; 55 °C (half maximal activity) [Conti 1987]
Purification in Triticum aestivum: to homogeneity, chromatography steps, affinity chromatography [Conti 1987]

Protein in Macaca radiata: monkey [Mathur 1988, Mathur R.; Balasubramanian 1984]
Substrates and products in Macaca radiata: 4-methylumbelliferyl-alpha-D-mannopyranoside + H2O -> 4-methylumbelliferone + alpha-D-mannopyranose [Mathur 1988]; p-nitrophenyl-alpha-D-mannopyranoside + H2O -> p-nitrophenol + alpha-D-mannopyranose [Mathur 1988, Mathur R.; Balasubramanian 1984]
Metals and ions in Macaca radiata: Co2+ (activation after preincubation at 1.4 mM, activation persists even after removal of Co2+) [Mathur 1988]
Inhibitors (-) in Macaca radiata: 2-amino-2-deoxy-D-glucose (competitive inhibition, Ki = 2.8 mM) [Mathur 1988]; D-mannosylamine (15% competitive inhibition at 5 mM) [Mathur 1988]
Ki in Macaca radiata: 2.8 mM for 2-amino-2-deoxy-D-glucose [Mathur 1988]
Specific activity in Macaca radiata: 0.057 µmol/min/mg [Mathur 1988]; 0.05 µmol/min/mg [Mathur R.; Balasubramanian 1984]
Source tissue in Macaca radiata: brain [Mathur 1988, Mathur R.; Balasubramanian 1984]
Molecular weight in Macaca radiata: 45000 Da (SDS-PAGE) [Mathur 1988]
Stability in Macaca radiata: stable in the presence of Co2+ at 37°C [Mathur 1988]
Purification in Macaca radiata: near homogeneity, preincubation with Co2+, metal chelating affinity chromatography [Mathur 1988]; separation of neutral mannosidase from acid mannosidase by 1step Co-chelate affinity chromatography [Mathur R.; Balasubramanian 1984]
Names used in Macaca radiata: neutral alpha-mannosidase [Mathur 1988]

Protein in Lablab purpureus: studied in [Gnanesh Kumar 2013]
Substrates and products in Lablab purpureus: 4-nitrophenyl alpha-D-mannopyranoside + H2O -> 4-nitrophenol + D-mannose [Gnanesh Kumar 2013]
Inhibitors (-) in Lablab purpureus: Cu2+ [Gnanesh Kumar 2013]; swainsonine [Gnanesh Kumar 2013]
KM in Lablab purpureus: 1.48 mM for 4-nitrophenyl alpha-D-mannopyranoside (pH 5.0, 37°C) [Gnanesh Kumar 2013]
Source tissue in Lablab purpureus: seed [Gnanesh Kumar 2013]
Post-translational modification in Lablab purpureus: glycoprotein (partial site-specific glycosylation analysis, paucimannosidic type N-glycan) [Gnanesh Kumar 2013]
Subunits in Lablab purpureus: dimer (2 * 116000, SDS-PAGE) [Gnanesh Kumar 2013]
Molecular weight in Lablab purpureus: 116000 Da (2 * 116000, SDS-PAGE) [Gnanesh Kumar 2013]; 230000 Da (gel filtration) [Gnanesh Kumar 2013]
pH optimum in Lablab purpureus: 5 (acetate buffer) [Gnanesh Kumar 2013]
pH range in Lablab purpureus: 4-5 [Gnanesh Kumar 2013]
Temperature range in Lablab purpureus: 65 °C (up to, pH 5.0) [Gnanesh Kumar 2013]
Purification in Lablab purpureus: ammonium sulfate precipitation, anion exchange, galactose Sepharose, phenyl Sepharose, gel permeation and Con A Sepharose chromatography [Gnanesh Kumar 2013]
Names used in Lablab purpureus: acidic alpha-mannosidase (belongs to glycosyl hydrolase 38) [Gnanesh Kumar 2013]

Protein in Prunus serotina: black cherry [Waln 1987]
Substrates and products in Prunus serotina: 4-methylumbelliferyl-alpha-D-mannopyranoside + H2O -> 4-methylumbelliferone + alpha-D-mannopyranose [Waln 1987]; p-nitrophenyl-alpha-D-mannopyranoside + H2O -> p-nitrophenol + alpha-D-mannopyranose (most rapidly hydrolysed) [Waln 1987]
Metals and ions in Prunus serotina: Zn2+ (10% stimulation at 10 mM) [Waln 1987]
Inhibitors (-) in Prunus serotina: Ag+ (70% inhibition at 1 mM) [Waln 1987]; D-mannono-1,4-lactone (11% inhibition at 10 mM) [Waln 1987]; D-mannono-1,5-lactone (50% competitive inhibition at 0.073 mM) [Waln 1987]; swainsonine (competitive inhibition, Ki: 0.00036 mM) [Waln 1987]
KM in Prunus serotina: 2.2 mM for 4-methylumbelliferyl-alpha-D-mannopyranoside [Waln 1987]; 2.8 mM for p-nitrophenyl-alpha-D-mannopyranoside [Waln 1987]
Source tissue in Prunus serotina: fruit [Waln 1987]
Post-translational modification in Prunus serotina: glycoprotein [Waln 1987]
Molecular weight in Prunus serotina: 150000 Da (gel filtration) [Waln 1987]
Purification in Prunus serotina: partial [Waln 1987]

Protein in Vigna radiata: studied in [Szumilo 1986]
Natural substrates and products in Vigna radiata: Man9GlcNAc + 4 H2O -> Man5GlcNAc + 4 alpha-D-mannopyranose (hydrolyses alpha-1,2- and alpha-1,3-linkages; product: after 24 h incubation, specifically removes alpha-1,2-linked mannoses) [Szumilo 1986]
Metals and ions in Vigna radiata: Ca2+ (20-30% activation at 5 mM) [Szumilo 1986]
Activators (+) in Vigna radiata: Triton X-100 (increasing activity up to 0.1%) [Szumilo 1986]
Inhibitors (-) in Vigna radiata: 1-deoxymannojirimicin (50% inhibition at 0.05 mM) [Szumilo 1986]; D-mannosylamine [Szumilo 1986]; EDTA (60-75% inhibition at 4 mM, activity restored by addition of Ca2+) [Szumilo 1986]; Mg2+ [Szumilo 1986]; Mn2+ [Szumilo 1986]
Localisation in Vigna radiata: microsome [Szumilo 1986]
Source tissue in Vigna radiata: seed [Szumilo 1986]
pH optimum in Vigna radiata: 5.5-6 [Szumilo 1986]
Stability in Vigna radiata: quite stable in buffer containing 10% glycerol, v/v [Szumilo 1986]
Purification in Vigna radiata: partial, affinity chromatography [Szumilo 1986]

Protein in Erythrina variegata: alpha-mannosidase from Erythrina indica has N-terminal amino acid sequence as DTQEN [Kestwal 2007]
Substrates and products in Erythrina variegata: 4-nitrophenyl-alpha-D-mannopyranoside + H2O -> 4-nitrophenol + alpha-D-mannopyranose (able to protect enzyme from quenching of fluorescence) [Kestwal 2007]
Metals and ions in Erythrina variegata: Zn2+ (alpha mannosidase is Zn2+ dependent) [Kestwal 2007]
Activators (+) in Erythrina variegata: lectin (Erythrina indica seed lectin (EiSL) 35% increase alpha-mannosidase in its activity, abolished in presence of lactose) [Kestwal 2007]
Inhibitors (-) in Erythrina variegata: N-bromosuccinimide (N-bromosuccinimide modified inactivation, effect of Trp modification on enzyme activity) [Kestwal 2007]
Source tissue in Erythrina variegata: seed [Kestwal 2007]
Variants in Erythrina variegata: N-bromosuccinimide added to determine Trp-residues involved in enzyme activity. N-bromosuccinimide modified inactivation is monitored spectrophotometerically [Kestwal 2007]
pH optimum in Erythrina variegata: 4.6 [Kestwal 2007]
pH range in Erythrina variegata: 3-8 (fluorescence studies over a pH range show tryptophan in highly hydrophobic environment, pH change does not change the tryptophan environment) [Kestwal 2007]
Temperature optimum in Erythrina variegata: 50 °C [Kestwal 2007]
Temperature range in Erythrina variegata: 30-65 °C (To determine the energy of activation of alpha-mannosidase (23 kJ/mol), Vmax is determined at various temperatures) [Kestwal 2007]
pH stability in Erythrina variegata: 6 (activity is abolished above pH 6.0) [Kestwal 2007]
Purification in Erythrina variegata: from Erythrina indica seeds by gel filtration and affinity chromatography [Kestwal 2007]
Names used in Erythrina variegata: alpha-mannosidase [Kestwal 2007]

Protein in Turbo cornutus: studied in [Muramatsu 1967]
Natural substrates and products in Turbo cornutus: glycopeptide + H2O -> alpha-D-mannopyranose + ? (from ovalbumin) [Muramatsu 1967]; mannosyl rhamnose + H2O -> alpha-D-mannopyranose + rhamnose (part of the repeating oligosaccharide unit of the O-antigenic lipopolysaccharide in Salmonella typhimurium) [Muramatsu 1967]; TAKA-amylase A + H2O -> alpha-D-mannopyranose + ? [Muramatsu 1967]
Substrates and products in Turbo cornutus: p-nitrophenyl-alpha-D-mannopyranoside + H2O -> p-nitrophenol + alpha-D-mannopyranose [Muramatsu 1967]
Metals and ions in Turbo cornutus: Zn2+ (slight activation at 0.02 mM) [Muramatsu 1967]
Activators (+) in Turbo cornutus: NaCl (50% activation up to 1.5 M) [Muramatsu 1967]
Inhibitors (-) in Turbo cornutus: cysteine (31% inhibition at 0.02 mM) [Muramatsu 1967]
KM in Turbo cornutus: 2.3 mM for p-nitrophenyl-alpha-D-mannopyranoside [Muramatsu 1967]
Source tissue in Turbo cornutus: liver [Muramatsu 1967]
pH optimum in Turbo cornutus: 4 [Muramatsu 1967]
Thermal stability in Turbo cornutus: -20 °C (no loss of activity within 3 months) [Muramatsu 1967]
Purification in Turbo cornutus: near homogeneity, chromatography steps [Muramatsu 1967]

Protein in Yarrowia lipolytica: studied in [Vega 1988]
Substrates and products in Yarrowia lipolytica: p-nitrophenyl-alpha-D-mannopyranoside + H2O -> p-nitrophenol + alpha-D-mannopyranose [Vega 1988]
Metals and ions in Yarrowia lipolytica: Zn2+ (25% stimulation) [Vega 1988]
Inhibitors (-) in Yarrowia lipolytica: alpha-D-mannopyranose (50% inhibition at 250 mM) [Vega 1988]
KM in Yarrowia lipolytica: 0.27 mM for p-nitrophenyl-alpha-D-mannopyranoside [Vega 1988]
Localisation in Yarrowia lipolytica: membrane [Vega 1988]
Source tissue in Yarrowia lipolytica: cell culture [Vega 1988]
Molecular weight in Yarrowia lipolytica: 220000 Da (gel filtration) [Vega 1988]
pH optimum in Yarrowia lipolytica: 6 [Vega 1988]
pH range in Yarrowia lipolytica: 5-7 [Vega 1988]
pH stability in Yarrowia lipolytica: 6 (stable for 1 h, 40% and 20% loss of activity at pH 4.0 and pH 8.0) [Vega 1988]
Thermal stability in Yarrowia lipolytica: 24 °C (activity constant for 1 h) [Vega 1988]

Protein in Citrullus lanatus: studied in [Nakagawa 1988]
Natural substrates and products in Citrullus lanatus: glycopeptide + H2O -> alpha-D-mannopyranose + ? (from ovalbumin) [Nakagawa 1988]
Substrates and products in Citrullus lanatus: p-nitrophenyl-alpha-D-mannopyranoside + H2O -> p-nitrophenol + alpha-D-mannopyranose [Nakagawa 1988]
Inhibitors (-) in Citrullus lanatus: EDTA (addition of Zn2+ restores inhibitory effect) [Nakagawa 1988]
KM in Citrullus lanatus: 2.3 mM for p-nitrophenyl-alpha-D-mannopyranoside [Nakagawa 1988]
Specific activity in Citrullus lanatus: 40 µmol/min/mg [Nakagawa 1988]
Source tissue in Citrullus lanatus: fruit [Nakagawa 1988]
Molecular weight in Citrullus lanatus: 270000 Da (gel filtration) [Nakagawa 1988]
pH optimum in Citrullus lanatus: 4-4.5 [Nakagawa 1988]
pH stability in Citrullus lanatus: 7-9 (stable within) [Nakagawa 1988]
Stability in Citrullus lanatus: albumin protects activity [Nakagawa 1988]
Purification in Citrullus lanatus: to homogeneity, chromatography steps [Nakagawa 1988]

Protein in Pyricularia oryzae: studied in [Zhou 2009]
Substrates and products in Pyricularia oryzae: alpha-D-Manp-(1-2)-D-Manp + H2O -> D-mannose + ? [Zhou 2009]; the enzyme does not hydrolyze alpha-D-Manp-(1-3)-D-Manp and alpha-D-Manp-(1-6)-D-Manp [Zhou 2009]
Post-translational modification in Pyricularia oryzae: glycoprotein [Zhou 2009]
Molecular weight in Pyricularia oryzae: 57000 Da (calculated from amino acid sequence) [Zhou 2009]; 61200 Da (MALDI-TOF mass spectrometry) [Zhou 2009]; 63000 Da (Man1p-His6 fusion protein, SDS-PAGE) [Zhou 2009]
Purification in Pyricularia oryzae: Ni-NTA column chromatography [Zhou 2009]
Names used in Pyricularia oryzae: alpha-1,2-mannosidase [Zhou 2009]; Man1p [Zhou 2009]; MGG_00994.6 [Zhou 2009]

Protein in Clostridium perfringens: studied in [Gregg 2011]
Substrates and products in Clostridium perfringens: 2,4-dinitrophenyl alpha-D-mannopyranoside + H2O -> 2,4-dinitrophenol + alpha-D-mannopyranose [Gregg 2011]; enzyme processes alpha1,6-mannobiose into the product mannose. No activity on alpha1,2-mannobiose, alpha1,3-mannobiose or alpha(1,3)/(1,6)-mannotriose [Gregg 2011]
kcat/KM in Clostridium perfringens: 0.00966 mM-1 s-1 for 2,4-dinitrophenyl alpha-D-mannopyranoside (pH 7.4, 25°C) [Gregg 2011]
pH optimum in Clostridium perfringens: 7.4 (assay at) [Gregg 2011]
Temperature optimum in Clostridium perfringens: 25 °C (assay with 2,4-dinitrophenyl alpha-D-mannopyranoside) [Gregg 2011]; 37 °C (assay at) [Gregg 2011]
Crystal structure in Clostridium perfringens: X-ray crystal structures obtained in apo-, inhibitor-bound, and substrate-bound forms provide both mechanistic and molecular insight into how the proteins, which adopts an (alpha/alpha)6fold, recognizes and hydrolyzes the alpha1,6-mannosidic bond by an inverting, metal-independent catalytic mechanism [Gregg 2011]
Cloning in Clostridium perfringens: expressed in Escherichia coli as a His-tagged fusion protein [Gregg 2011]
Purification in Clostridium perfringens: using Ni-NTA chromatography [Gregg 2011]
Names used in Clostridium perfringens: CpGH125 [Gregg 2011]

Protein in Vigna umbellata: two isoforms [Wongvithoonyaporn 1998]
Substrates and products in Vigna umbellata: more specific towards Man-alpha-1,2-bonds, but also hydrolysis of alpha-1,3- and of alpha-1,6-bonds [Wongvithoonyaporn 1998]; p-nitrophenyl-alpha-D-mannoside + H2O -> 4-nitrophenol + D-mannose [Wongvithoonyaporn 1998]
Inhibitors (-) in Vigna umbellata: 1-deoxymannojirimycin [Wongvithoonyaporn 1998]; EDTA (complete inactivition, Zn2+ restores, Ca2+, Cd2+, Mg2+, Ni2+, Na+ or Cu2+ restore partly) [Wongvithoonyaporn 1998]; swainsonine (complete inhibition) [Wongvithoonyaporn 1998]
Molecular weight in Vigna umbellata: 329000 Da (gel filtration) [Wongvithoonyaporn 1998]
pH optimum in Vigna umbellata: 4.2 [Wongvithoonyaporn 1998]
Temperature optimum in Vigna umbellata: 60 °C [Wongvithoonyaporn 1998]
Purification in Vigna umbellata: partial [Wongvithoonyaporn 1998]

Protein in Streptococcus pneumoniae: studied in [Gregg 2011]
Substrates and products in Streptococcus pneumoniae: 2,4-dinitrophenyl alpha-D-mannopyranoside + H2O -> 2,4-dinitrophenol + alpha-D-mannopyranose [Gregg 2011]; enzyme processes alpha1,6-mannobiose into the product mannose. No activity on alpha1,2-mannobiose, alpha1,3-mannobiose or alpha(1,3)/(1,6)-mannotriose [Gregg 2011]
kcat/KM in Streptococcus pneumoniae: 0.00216 mM-1 s-1 for 2,4-dinitrophenyl alpha-D-mannopyranoside (pH 7.4, 25°C) [Gregg 2011]
pH optimum in Streptococcus pneumoniae: 7.4 (assay at) [Gregg 2011]
Temperature optimum in Streptococcus pneumoniae: 25 °C (assay with 2,4-dinitrophenyl alpha-D-mannopyranoside) [Gregg 2011]; 37 °C (assay at) [Gregg 2011]
Cloning in Streptococcus pneumoniae: expressed in Escherichia coli as a His-tagged fusion protein [Gregg 2011]
Purification in Streptococcus pneumoniae: using Ni-NTA chromatography [Gregg 2011]
Names used in Streptococcus pneumoniae: SpGH125 [Gregg 2011]

Protein in Trichoderma reesei: expressed in Pichia pastoris [Desmet 2002]
Substrates and products in Trichoderma reesei: 2,4-dinitrophenyl-alpha-D-mannopyranoside + H2O -> 2,4-dinitrophenol + alpha-D-mannopyranose [Desmet 2002]
Inhibitors (-) in Trichoderma reesei: deoxymannojirimycin [Desmet 2002]; methyl-alpha-D-lyxopyranosyl-(1'-2)-alpha-D-mannopyranoside [Desmet 2002]; methyl-alpha-D-lyxopyranosyl-(1-2)-alpha-D-mannopyranoside (potent) [Desmet 2002]
Ki in Trichoderma reesei: 0.13 mM for deoxymannojirimycin (pH 5.0, 50°C) [Desmet 2002]; 0.6 mM for methyl-alpha-D-lyxopyranosyl-(1'-2)-alpha-D-mannopyranoside (pH 5.0, 50°C) [Desmet 2002]
KM in Trichoderma reesei: 25 mM for 2,4-dinitrophenyl-alpha-D-mannopyranoside (pH 5.0, 50°C) [Desmet 2002]
kcat in Trichoderma reesei: 1.7 s-1 for 2,4-dinitrophenyl-alpha-D-mannopyranoside (pH 5.0, 50°C) [Desmet 2002]

Protein in Canavalia sp.: studied in [Fiaux 2008]
Inhibitors (-) in Canavalia sp.: (1S,2R,8R,8aR)-octahydroindolizine-1,2,8-triol [Fiaux 2008]; (2R,3R,4S)-2-([[(1R)-2-hydroxy-1-phenylethyl]amino]methyl)pyrrolidine-3,4-diol [Fiaux 2008]; (3R,4R,5R)-3,4-dihydroxy-5-([[(1R)-2-hydroxy-1-phenylethyl]amino]methyl)-1-methylpyrrolidin-2-one [Fiaux 2008]; (3R,4R,5R)-3,4-dihydroxy-5-([[(1R)-2-hydroxy-1-phenylethyl]amino]methyl)pyrrolidin-2-one [Fiaux 2008]
Ki in Canavalia sp.: 0.000135 mM for (2R,3R,4S)-2-([[(1R)-2-hydroxy-1-phenylethyl]amino]methyl)pyrrolidine-3,4-diol (37°C, pH 5.5) [Fiaux 2008]; 0.000155 mM for (1S,2R,8R,8aR)-octahydroindolizine-1,2,8-triol (37°C, pH 5.5) [Fiaux 2008]; 0.000206 mM for (3R,4R,5R)-3,4-dihydroxy-5-([[(1R)-2-hydroxy-1-phenylethyl]amino]methyl)-1-methylpyrrolidin-2-one (37°C, pH 5.5) [Fiaux 2008]; 0.004 mM for (3R,4R,5R)-3,4-dihydroxy-5-([[(1R)-2-hydroxy-1-phenylethyl]amino]methyl)pyrrolidin-2-one (37°C, pH 5.5) [Fiaux 2008]

Protein in Saccharolobus solfataricus P2: SSO3006 (Q97UK5) [Cobucci-Ponzano 2010, Nielsen 2012, Koerdt 2012, Hansen 2015]
Natural substrates and products in Saccharolobus solfataricus P2: the enzyme could be putatively involved in the turnover and/or the maturation of glycoprotein [Cobucci-Ponzano 2010]
Substrates and products in Saccharolobus solfataricus P2: 4-nitrophenyl alpha-D-mannoside + H2O -> 4-nitrophenol + alpha-D-mannose (no hydrolysis observed on 4-nitrophenyl alpha-D-glucoside, 4-nitrophenyl alpha-D-galactoside, 4-nitrophenyl alpha-D-xyloside, 4-nitrophenyl alpha-L-arabinoside, 4-nitrophenyl alpha-L-rhamnoside, 4-nitrophenyl alpha-L-fucoside, and 4-nitrophenyl beta-L-fucoside) [Cobucci-Ponzano 2010]; alpha-D-Man-(1->2)-alpha-D-Man-(1->3)-[alpha-D-Man-(1->3)-[alpha-D-Man-(1->2)-alpha-D-Man-(1->6)]-alpha-D-Man-(1->6)]-beta-D-Man-(1->4)-beta-D-GlcNAc-(1->4)-D-GlcNAc + H2O -> alpha-D-mannose + ? [Cobucci-Ponzano 2010]; alpha-D-Man-(1->2)-D-Man + H2O -> 2 alpha-D-mannose [Cobucci-Ponzano 2010, Nielsen 2012]; alpha-D-Man-(1->3)-D-Man + H2O -> 2 alpha-D-mannose [Cobucci-Ponzano 2010, Nielsen 2012]; 4-nitrophenyl alpha-D-mannoside + H2O -> 4-nitrophenol + alpha-D-mannose [Nielsen 2012, Hansen 2015]; alpha-D-Man-(1->4)-D-Man + H2O -> 2 alpha-D-mannose [Nielsen 2012]; alpha-D-Man-(1->6)-D-Man + H2O -> 2 alpha-D-mannose [Nielsen 2012]

Protein in Mycobacterium tuberculosis: studied in [Kashyap 2014]
Inhibitors (-) in Mycobacterium tuberculosis: (6-butoxy-3-oxo-3,6-dihydro-2H-pyran-2-yl)methyl 2,2-dimethylpropanoate [Kashyap 2014]; (6-methoxy-3-oxo-3,6-dihydro-2H-pyran-2-yl)methyl 2,2-dimethylpropanoate [Kashyap 2014]; [6-(3-methylbutoxy)-3-oxo-3,6-dihydro-2H-pyran-2-yl]acetonitrile [Kashyap 2014]; [6-(3-methylbutoxy)-3-oxo-3,6-dihydro-2H-pyran-2-yl]methyl 2,2-dimethylpropanoate [Kashyap 2014]
Ki in Mycobacterium tuberculosis: 0.04244 mM for [6-(3-methylbutoxy)-3-oxo-3,6-dihydro-2H-pyran-2-yl]acetonitrile (pH not specified in the publication, at 37°C) [Kashyap 2014]; 0.068 mM for (6-methoxy-3-oxo-3,6-dihydro-2H-pyran-2-yl)methyl 2,2-dimethylpropanoate (pH not specified in the publication, at 37°C) [Kashyap 2014]; 0.27 mM for (6-butoxy-3-oxo-3,6-dihydro-2H-pyran-2-yl)methyl 2,2-dimethylpropanoate (pH not specified in the publication, at 37°C) [Kashyap 2014]; 0.3539 mM for [6-(3-methylbutoxy)-3-oxo-3,6-dihydro-2H-pyran-2-yl]methyl 2,2-dimethylpropanoate (pH not specified in the publication, at 37°C) [Kashyap 2014]

Protein in Acinetobacter sp.: studied in [Katohda 1977]
Natural substrates and products in Acinetobacter sp.: 2-O-alpha-D-mannopyranosyl-D-mannopyranose + H2O -> 2 D-mannopyranose [Katohda 1977]; mannan + H2O -> alpha-D-mannose + ? (from yeast) [Katohda 1977]; mannotetraose + H2O -> alpha-D-mannopyranose + mannotriose [Katohda 1977]; mannotriose + H2O -> alpha-D-mannopyranose + mannobiose [Katohda 1977]
Localisation in Acinetobacter sp.: extracellular [Katohda 1977]
Source tissue in Acinetobacter sp.: cell culture [Katohda 1977]
Purification in Acinetobacter sp.: partial [Katohda 1977]

References:
[Vega 1988] Vega, R.; Dominguez, A. Partial characterization of alpha-mannosidase from Yarrowia lipolytica (1988), J. Basic Microbiol., 28, 371-379.
[Mathur 1988] Mathur, R.; Panneerselvam, K.; Balasubramanian, A.S. Co2+-mediated time- and temperature-dependend activation of neutral alpha-D-mannosidase from monkey brain (1988), Biochem. J., 253, 677-685.
[Conti 1987] Conti, S.; Carratu, G.; Giannattasio, M. Alpha-D-mannosidase from the aleurone layers of resting wheat grains: sugar-depleted forms (1987), Phytochemistry, 26, 2909-2912.
[Waln 1987] Waln, K.T.; Poulton, J.E. Partial purification and characterization of an alpha-D-mannosidase from mature seeds of Prunus serotina Ehrh. (1987), Plant Sci., 53, 1-10.
[Nakagawa 1988] Nakagawa, H.; Enomoto, N.; Asakawa, M.; Uda, Y. Purification and characterization of alpha-mannosidase and beta-N-acetylhexosaminidase from watermelon fruit (1988), Agric. Biol. Chem., 52, 2223-2230.
[Szumilo 1986] Szumilo, T.; Kaushal, G.P.; Hori, H.; Elbein, A.D. Purification and properties of a glycoprotein processing alpha-mannosidase from mung bean seedlings (1986), Plant Physiol., 81, 383-389.
[Augustin 1978] Augustin, J.; Sikl, D.; Zemek, J. Properties of extracellular alpha-mannosidase from Aspergillus flavus (1978), Collect. Czech. Chem. Commun., 43, 2812-2816.
[Katohda 1977] Katohda, S.; Sawaya, Y.; Asatsuma, K.; Suzuki, F.; Hayashibe, M. Purification and some properties of alpha-mannosidase (1977), Agric. Biol. Chem., 41, 331-337.
[Mathur R.; Balasubramanian 1984] Mathur R.; Balasubramanian, A.S. Cobalt-ion chelate affinity chromatography for the purification of brain neutral alpha-D-mannosidase and its separation from acid alpha-D-mannosidase (1984), Biochem. J., 222, 261-264.
[Muramatsu 1967] Muramatsu, T.; Egami, F. alpha-Mannosidase and beta-mannosidase from the liver of Turbo cortunus: Purification, properties and application in carbohydrate research (1967), J. Biochem., 62, 700-709.
[Wongvithoonyaporn 1998] Wongvithoonyaporn, P.; Bucke, C.; Svasti, J. Separation, characterization, and specificity of a-mannosidases from Vigna umbellata (1998), Biosci. Biotechnol. Biochem., 62, 613-621.
[Desmet 2002] Desmet, T.; Nerinckx, W.; Stals, I.; Callewaert, N.; Contreras, R.; Claeyssens, M. Novel tools for the study of class I alpha-mannosidases: a chromogenic substrate and a substrate-analog inhibitor (2002), Anal. Biochem., 307, 361-367.
[Popowycz 2001] Popowycz, F.; Gerber-Lemaire, S.; Demange, R.; Rodriguez-Garcia, E.; Asenjo, A.T.; Robina, I.; Vogel, P. Derivatives of (2R,3R,4S)-2-aminomethylpyrrolidine-3,4-diol are selective alpha-mannosidase inhibitors (2001), Bioorg. Med. Chem. Lett., 11, 2489-2493.
[Kishimoto 2001] Kishimoto, T.; Hori, H.; Takano, D.; Nakano, Y.; Watanabe, M.; Mitsui, T. Rice alpha-mannosidase digesting the high mannose glycopeptide of glutelin (2001), Physiol. Plant., 112, 15-24.
[Kestwal 2007] Kestwal, R.M.; Konozy, E.H.; Hsiao, C.D.; Roque-Barreira, M.C.; Bhide, S.V. Characterization of alpha-mannosidase from Erythrina indica seeds and influence of endogenous lectin on its activity (2007), Biochim. Biophys. Acta, 1770, 24-28.
[Fiaux 2008] Fiaux, H.; Kuntz, D.A.; Hoffman, D.; Janzer, R.C.; Gerber-Lemaire, S.; Rose, D.R.; Juillerat-Jeanneret, L. Functionalized pyrrolidine inhibitors of human type II alpha-mannosidases as anti-cancer agents: optimizing the fit to the active site (2008), Bioorg. Med. Chem., 16, 7337-7346.
[Zhou 2009] Zhou, J.; Lin, C.Z.; Zheng, X.Z.; Lin, X.J.; Sang, W.J.; Wang, S.H.; Wang, Z.H.; Ebbole, D.; Lu, G.D. Functional analysis of an alpha-1,2-mannosidase from Magnaporthe oryzae (2009), Curr. Genet., 55, 485-496.
[Cobucci-Ponzano 2010] Cobucci-Ponzano, B.; Conte, F.; Strazzulli, A.; Capasso, C.; Fiume, I.; Pocsfalvi, G.; Rossi, M.; Moracci, M. The molecular characterization of a novel GH38 alpha-mannosidase from the crenarchaeon Sulfolobus solfataricus revealed its ability in de-mannosylating glycoproteins (2010), Biochimie, 92, 1895-1907.
[Gregg 2011] Gregg, K.J.; Zandberg, W.F.; Hehemann, J.H.; Whitworth, G.E.; Deng, L.; Vocadlo, D.J.; Boraston, A.B. Analysis of a new family of widely distributed metal-independent alpha-mannosidases provides unique insight into the processing of N-linked glycans (2011), J. Biol. Chem., 286, 15586-15596.
[Ghosh 2011] Ghosh, S.; Meli, V.S.; Kumar, A.; Thakur, A.; Chakraborty, N.; Chakraborty, S.; Datta, A. The N-glycan processing enzymes alpha-mannosidase and beta-D-N-acetylhexosaminidase are involved in ripening-associated softening in the non-climacteric fruits of capsicum (2011), J. Exp. Bot., 62, 571-582.
[Gnanesh Kumar 2013] Gnanesh Kumar, B.S.; Pohlentz, G.; Mormann, M.; Siva Kumar, N. Characterization of a-mannosidase from Dolichos lablab seeds: Partial amino acid sequencing and N-glycan analysis (2013), Protein Expr. Purif., 89, 7-15.
[Nielsen 2012] Nielsen, J.W.; Poulsen, N.R.; Johnsson, A.; Winther, J.R.; Stipp, S.L.; Willemoes, M. Metal-ion dependent catalytic properties of Sulfolobus solfataricus class ii alpha-mannosidase (2012), Biochemistry, 51, 8039-8046.
[Koerdt 2012] Koerdt, A.; Jachlewski, S.; Ghosh, A.; Wingender, J.; Siebers, B.; Albers, S.V. Complementation of Sulfolobus solfataricus PBL2025 with an alpha-mannosidase: effects on surface attachment and biofilm formation (2012), Extremophiles, 16, 115-125.
[Kashyap 2014] Kashyap, V.; Sharma, S.; Singh, V.; Sharma, S.K.; Saquib, M.; Srivastava, R.; Shaw, A.K. Deoxysugars as antituberculars and alpha-mannosidase inhibitors (2014), Antimicrob. Agents Chemother., 58, 3530-3532.
[Hansen 2015] Hansen, D.K.; Webb, H.; Nielsen, J.W.; Harris, P.; Winther, J.R.; Willemoes, M. Mutational analysis of divalent metal ion binding in the active site of class II alpha-mannosidase from Sulfolobus solfataricus (2015), Biochemistry, 24, 2032-2039.